One subsystem of González-Domenech2012_MetabolicNetwork_iCG230 (BioModels MODEL1110130001), a genome-scale metabolic model of Blattabacterium cuenoti: 21 reactions and 18 genes.

1. D-alanine-D-alanine ligase, EC 6.3.2.4
   2 D-Alanine_C3H7NO2 + ATP_C10H12N5O13P3 -> ADP_C10H12N5O10P2 + D-Alanyl-D-alanine_C6H12N2O3 + H+_H + Phosphate_HO4P  (cytosol)
   Genes: BPLAN_509
   Evidence: PMID 19880743

2. UDP-N-acetylmuramoyl-L-alanyl-D-glutamyl-meso-2,6-diaminopimeloyl-D-alanyl-D-alanine synthetase, EC 6.3.2.15
   D-Alanyl-D-alanine_C6H12N2O3 + ATP_C10H12N5O13P3 + UDP-N-acetylmuramoyl-L-alanyl-D-gamma-glutamyl-meso-2,6-diaminopimelate_C35H51N7O26P2 -> ADP_C10H12N5O10P2 + H+_H + Phosphate_HO4P + UDP-N-acetylmuramoyl-L-alanyl-D-glutamyl-meso-2,6-diaminopimeloyl-D-alanyl-D-alanine_C41H61N9O28P2  (cytosol)
   Genes: BPLAN_535
   Evidence: PMID 19880743

3. UDP-N-acetylglucosamine diphosphorylase, EC 2.7.7.23
   N-Acetyl-D-glucosamine 1-phosphate_C8H14NO9P + H+_H + UTP_C9H11N2O15P3 -> Diphosphate_HO7P2 + UDP-N-acetyl-D-glucosamine_C17H25N3O17P2  (cytosol)
   Genes: BPLAN_036
   Evidence: PMID 19880743

4. UDP-N-acetylglucosamine acyltransferase, EC 2.3.1.129
   (R)-3-Hydroxytetradecanoyl-[acyl-carrier protein]_C25H47N2O9PRS + UDP-N-acetyl-D-glucosamine_C17H25N3O17P2 <-> acyl carrier protein_C11H21N2O7PRS + UDP-3-O-(3-hydroxytetradecanoyl)-N-acetylglucosamine_C31H51N3O19P2  (cytosol)

5. UDP-3-O-acetylglucosamine deacetylase, EC 3.5.1.108
   H2O_H2O + UDP-3-O-(3-hydroxytetradecanoyl)-N-acetylglucosamine_C31H51N3O19P2 -> Acetate_C2H3O2 + UDP-3-O-(3-hydroxytetradecanoyl)-D-glucosamine_C29H50N3O18P2  (cytosol)
   Genes: BPLAN_596
   Evidence: PMID 19880743

6. UDP-N-acetylglucosamine 1-carboxyvinyltransferase, EC 2.5.1.7
   Phosphoenolpyruvate_C3H2O6P + UDP-N-acetyl-D-glucosamine_C17H25N3O17P2 -> Phosphate_HO4P + UDP-N-acetyl-3-O-(1-carboxyvinyl)-D-glucosamine_C20H26N3O19P2  (cytosol)
   Genes: BPLAN_499
   Evidence: PMID 19880743

7. UDP-N-acetylenolpyruvoylglucosamine reductase, EC 1.1.1.158
   H+_H + Nicotinamide adenine dinucleotide phosphate - reduced_C21H26N7O17P3 + UDP-N-acetyl-3-O-(1-carboxyvinyl)-D-glucosamine_C20H26N3O19P2 -> Nicotinamide adenine dinucleotide phosphate_C21H25N7O17P3 + UDP-N-acetylmuramate_C20H28N3O19P2  (cytosol)
   Genes: BPLAN_266
   Evidence: PMID 19880743

8. UDP-N-acetylmuramoyl-L-alanine synthetase, EC 6.3.2.8
   L-Alanine_C3H7NO2 + ATP_C10H12N5O13P3 + UDP-N-acetylmuramate_C20H28N3O19P2 -> ADP_C10H12N5O10P2 + H+_H + Phosphate_HO4P + UDP-N-acetylmuramoyl-L-alanine_C23H33N4O20P2  (cytosol)
   Genes: BPLAN_257
   Evidence: PMID 19880743

9. UDP-N-acetylmuramoyl-L-alanyl-D-glutamate synthetase, EC 6.3.2.9
   ATP_C10H12N5O13P3 + D-Glutamate_C5H8NO4 + UDP-N-acetylmuramoyl-L-alanine_C23H33N4O20P2 -> ADP_C10H12N5O10P2 + H+_H + Phosphate_HO4P + UDP-N-acetylmuramoyl-L-alanyl-D-glutamate_C28H39N5O23P2  (cytosol)
   Genes: BPLAN_254
   Evidence: PMID 19880743

10. UDP-N-acetylmuramoyl-L-alanyl-D-glutamyl-meso-2,6-diaminopimelate synthetase, EC 6.3.2.13
   meso-2,6-Diaminoheptanedioate_C7H14N2O4 + ATP_C10H12N5O13P3 + UDP-N-acetylmuramoyl-L-alanyl-D-glutamate_C28H39N5O23P2 -> ADP_C10H12N5O10P2 + H+_H + Phosphate_HO4P + UDP-N-acetylmuramoyl-L-alanyl-D-gamma-glutamyl-meso-2,6-diaminopimelate_C35H51N7O26P2  (cytosol)
   Genes: BPLAN_252
   Evidence: PMID 19880743

11. UDP-N-acetylglucosamine-N-acetylmuramyl-(pentapeptide)pyrophosphoryl-undecaprenol N-acetylglucosamine transferase, EC 2.4.1.227
   UDP-N-acetyl-D-glucosamine_C17H25N3O17P2 + Undecaprenyl-diphospho-N-acetylmuramoyl-L-alanyl-D-glutamyl-meso-2,6-diaminopimeloyl-D-alanyl-D-alanine_C87H139N7O23P2 -> H+_H + Undecaprenyl-diphospho-N-acetylmuramoyl-(N-acetylglucosamine)-L-ala-D-glu-meso-2,6-diaminopimeloyl-D-ala-D-ala_C95H152N8O28P2 + UDP_C9H11N2O12P2  (cytosol)
   Genes: BPLAN_256
   Evidence: PMID 19880743

12. Peptidoglycan subunit synthesis
   Undecaprenyl-diphospho-N-acetylmuramoyl-(N-acetylglucosamine)-L-ala-D-glu-meso-2,6-diaminopimeloyl-D-ala-D-ala_C95H152N8O28P2 -> H+_H + Peptidoglycan subunit of Blattabacterium Periplaneta americana_C40H62N8O21 + Undecaprenyl diphosphate_C55H89O7P2  (cytosol)
   Genes: BPLAN_356
   Evidence: PMID 19880743

13. undecaprenyl-diphosphatase, EC 3.6.1.27
   H2O_H2O + Undecaprenyl diphosphate_C55H89O7P2 -> H+_H + Phosphate_HO4P + Undecaprenyl phosphate_C55H89O4P  (cytosol)
   Genes: BPLAN_278
   Evidence: PMID 19880743

14. phospho-N-acetylmuramoyl-pentapeptide-transferase (meso-2,6-diaminopimelate), EC 2.7.8.13
   Undecaprenyl phosphate_C55H89O4P + UDP-N-acetylmuramoyl-L-alanyl-D-glutamyl-meso-2,6-diaminopimeloyl-D-alanyl-D-alanine_C41H61N9O28P2 -> Undecaprenyl-diphospho-N-acetylmuramoyl-L-alanyl-D-glutamyl-meso-2,6-diaminopimeloyl-D-alanyl-D-alanine_C87H139N7O23P2 + UMP_C9H11N2O9P  (cytosol)
   Genes: BPLAN_253
   Evidence: PMID 19880743

15. glucosamine-1-phosphate N-acetyltransferase, EC 2.3.1.157
   Acetyl-CoA_C23H34N7O17P3S + D-Glucosamine 1-phosphate_C6H13NO8P -> N-Acetyl-D-glucosamine 1-phosphate_C8H14NO9P + Coenzyme A_C21H32N7O16P3S + H+_H  (cytosol)
   Genes: BPLAN_036
   Evidence: PMID 19880743

16. glutamine-fructose-6-phosphate transaminase, EC 2.6.1.16
   D-Fructose 6-phosphate_C6H11O9P + L-Glutamine_C5H10N2O3 -> D-Glucosamine 6-phosphate_C6H13NO8P + L-Glutamate_C5H8NO4  (cytosol)
   Genes: BPLAN_351
   Evidence: PMID 19880743

17. phosphoglucosamine mutase, EC 5.4.2.10
   D-Glucosamine 1-phosphate_C6H13NO8P <-> D-Glucosamine 6-phosphate_C6H13NO8P  (cytosol)
   Genes: BPLAN_476
   Evidence: PMID 19880743

18. glutamate racemase, EC 5.1.1.3
   D-Glutamate_C5H8NO4 <-> L-Glutamate_C5H8NO4  (cytosol)
   Genes: BPLAN_231
   Evidence: PMID 19880743

19. _mevalonate kinase, EC 2.7.1.36
   ATP_C10H12N5O13P3 + (R)-mevalonate_C6H11O4 -> ADP_C10H12N5O10P2 + Mevalonate-5-phosphate + 2 H+_H  (cytosol)
   Genes: BPLAN_549
   Evidence: PMID 19880743

20. phosphomevalonate kinase, EC 2.7.4.2
   Mevalonate-5-phosphate + ATP_C10H12N5O13P3 -> (R)-5-Diphosphomevalonate_C6H10O10P2 + ADP_C10H12N5O10P2  (cytosol)
   Genes: BPLAN_549
   Evidence: PMID 19880743

21. diphosphomevalonate decarboxylase, EC 4.1.1.33
   (R)-5-Diphosphomevalonate_C6H10O10P2 + ATP_C10H12N5O13P3 -> ADP_C10H12N5O10P2 + CO2_CO2 + Isopentenyl diphosphate_C5H9O7P2 + Phosphate_HO4P  (cytosol)
   Genes: BPLAN_283
   Evidence: PMID 19880743

Subsystem: Cell Envelope Biosynthesis